Pathway: L-asparagine biosynthesis
Organism: Escherichia coli (strain 55989 / EAEC)

Class: Amino-acid biosynthesis

Sub-pathway: L-asparagine from L-aspartate (ammonia route)
Step 1 of 1: Aspartate--ammonia ligase, gene asnA (EC55989_4219), UniProt B7L891, EC 6.3.1.1
  L-aspartate + NH4(+) + ATP = L-asparagine + AMP + diphosphate + H(+) [RHEA:11372]
  Location: Cytoplasm
  Evidence for the pathway: by sequence model
